Organism: Homo sapiens
Type: enzyme
EC: 1.2.4.1
Location: Mitochondrion matrix
General function: Involved in catalytic activity
Specific function: The pyruvate dehydrogenase complex catalyzes the overall conversion of pyruvate to acetyl-CoA and CO(2), and thereby links the glycolytic pathway to the tricarboxylic cycle.
Domains: Transket_pyr (PF02779), Transketolase_C (PF02780)

Reactions
Pyruvic acid + [dihydrolipoyllysine-residue acetyltransferase] lipoyllysine = [dihydrolipoyllysine-residue acetyltransferase] S-acetyldihydrolipoyllysine + CO(2) (experimental data)
reaction R00014 (experimental data)
Pyruvic acid + Enzyme N6-(lipoyl)lysine = [Dihydrolipoyllysine-residue acetyltransferase] S-acetyldihydrolipoyllysine + Carbon dioxide (experimental data; R01699)
2-(a-Hydroxyethyl)thiamine diphosphate + Enzyme N6-(lipoyl)lysine = [Dihydrolipoyllysine-residue acetyltransferase] S-acetyldihydrolipoyllysine + Thiamine pyrophosphate (experimental data; R03270)

Pathways
2-ketoglutarate dehydrogenase complex deficiency (SMP00549); Butanoate metabolism (map00650); Citrate cycle (TCA cycle) (map00020); Citric Acid Cycle (SMP00057); Congenital lactic acidosis (SMP00546); Fumarase deficiency (SMP00547); Glutaminolysis and Cancer (SMP02298); Glycolysis / Gluconeogenesis (map00010); HIF-1 signaling pathway (map04066); Leigh Syndrome (SMP00196); Mitochondrial complex II deficiency (SMP00548); Primary hyperoxaluria II, PH2 (SMP00558); Pyruvate Decarboxylase E1 Component Deficiency (PDHE1 Deficiency) (SMP00334); Pyruvate Dehydrogenase Complex Deficiency (SMP00212); Pyruvate dehydrogenase deficiency (E2) (SMP00551); Pyruvate dehydrogenase deficiency (E3) (SMP00550); Pyruvate kinase deficiency (SMP00559); Pyruvate metabolism (map00620); Pyruvate metabolism (map00620); The oncogenic action of 2-hydroxyglutarate (SMP02291); The oncogenic action of D-2-hydroxyglutarate in  Hydroxygluaricaciduria (SMP02359); The Oncogenic Action of Fumarate (SMP02295); The oncogenic action of L-2-hydroxyglutarate in  Hydroxygluaricaciduria (SMP02358); The Oncogenic Action of Succinate (SMP02292); Transfer of Acetyl Groups into Mitochondria (SMP00466); Warburg Effect (SMP00654)

Associated metabolites
Thiamine pyrophosphate; 2-Ketobutyric acid (PMID 3718468); alpha-Ketoisovaleric acid (PMID 6822537); Pyruvic acid (PMID 16855207); NAD; Acetyl-CoA; Coenzyme A; NADH; Carbon dioxide; 2-(a-Hydroxyethyl)thiamine diphosphate; S-Acetyldihydrolipoamide-E

Gene Ontology
Biological process: tricarboxylic acid cycle; glycolysis; acetyl-CoA biosynthetic process from pyruvate; regulation of acetyl-CoA biosynthetic process from pyruvate
Cellular component: mitochondrial matrix; pyruvate dehydrogenase complex
Function: catalytic activity
Molecular function: pyruvate dehydrogenase (acetyl-transferring) activity
Process: metabolic process

References
PMID 14702039, PMID 15489334, PMID 2323578, PMID 1702713, PMID 2376596, PMID 2377599, PMID 3422424, PMID 11230166, PMID 2829898, PMID 7895732, PMID 2295468, PMID 12651851, PMID 15138885

Protein: Pyruvate dehydrogenase E1 component subunit beta, mitochondrial (gene PDHB, UniProt P11177, HMDBP00012, locus 3p21.1-p14.2); also called PDHE1-B